Pathway figure: Beneficial role of NSAIDs in cancer process
Paper: Targeting the Canonical WNT/β-Catenin Pathway in Cancer Treatment Using Non-Steroidal Anti-Inflammatory Drugs. Alexandre Vallée, et al. Cells. 2019 Jul;8(7):726. PMC6679009, Figure 5
Automatic matches of the figure's words to Homo sapiens gene names (unchecked): STAT3, TNF, BAX, GSK3B, APC

Caption: Beneficial role of NSAIDs in cancer process. (1) NSAIDs reduce oxidative stress; (2) NSAIDs reduce chronic inflammation; (3) NSAIDs inhibit Akt pathway activity; (4) NSAIDs downregulate WNT pathway and its target genes, inhibit Bcl-2, activate PUMA to stimulate p53 and activate GSK-3beta; (5) NSAIDs inhibit NF-κB and COX-2.
